Reaction: Na(+) [side 1] + L-methionine [side 1] + L-tyrosine [side 2] = Na(+) [side 2] + L-methionine [side 2] + L-tyrosine [side 1]
Mass and charge balanced. Transport between compartments.
Compounds:
- Na(+) (MNXM27; chebi:29101), Na, charge 1, SMILES [Na+]
- L-methionine (MNXM738804; chebi:57844), C5H11NO2S, charge 0, SMILES CSCC[C@H]([NH3+])C(=O)[O-]
- L-tyrosine (MNXM76; chebi:58315), C9H11NO3, charge 0, SMILES [NH3+][C@@H](CC1=CC=C(O)C=C1)C(=O)[O-]

The same reaction in each source database:
- BiGG: L-Methionine [cytosol] + Sodium [cytosol] + L-Tyrosine [extracellular] = L-Tyrosine [cytosol] + L-Methionine [extracellular] + Sodium [extracellular]
- VMH: Sodium [extracellular] + L-tyrosine [cytosol] + L-methionine [extracellular] => Sodium [cytosol] + L-methionine [cytosol] + L-tyrosine [extracellular]

Names: Y+LAT2 Utilized transport

Source identifiers: BiGG r1738, VMH r1738
MetaNetX MNXR105665
